Pathway: 7,8-dihydroneopterin triphosphate biosynthesis
Organism: Chlorobaculum tepidum (strain ATCC 49652 / DSM 12025 / NBRC 103806 / TLS) (Chlorobium tepidum)

Class: Cofactor biosynthesis

Sub-pathway: 7,8-dihydroneopterin triphosphate from GTP
Step 1 of 1: GTP cyclohydrolase 1, gene folE (CT0781), UniProt Q8KEA8, EC 3.5.4.16
  GTP + H2O = 7,8-dihydroneopterin 3'-triphosphate + formate + H(+) [RHEA:17473]
  Evidence for the pathway: by sequence model
